Pathway figure: Hepatocarcinogenesis
Paper: Molecular Targets in Hepatocarcinogenesis and Implications for Therapy. Meng-Yu Wu, et al. J Clin Med. 2018 Aug;7(8):213. PMC6112027, Figure 2

Caption: Detailed mechanisms in hepatocarcinogenesis. The exposure to hepatotoxic agents triggers gene mutation and local inflammation via Wnt/β-catenin, NF-κB, signaling, the YAP-HIPPO pathway, and angiogenesis pathways. PA and integrin are also involved in the carcinogenesis process.
